Organism: Homo sapiens

Receptors in cell-cell communication lists:
- NR3C1 (Glucocorticoid receptor): listed by MetaLinksDB; metabolite binding; score 828; metabolite activation

Ligand: Amcinonide